PQQ biosynthetic pathway
At the confluence of ribosomally synthesized peptide modification and radical S-adenosylmethionine (SAM) enzymology. John A. Latham, et al. J Biol Chem. 2017 Oct 6;292(40):16397-16405. PMC5633103, F1

PQQ biosynthetic pathway. The ribosomally-produced peptide PqqA, containing a leader sequence and the to-be-modified Glu and Tyr, is recognized and bound by the peptide chaperone PqqD (1). The complex associates with PqqE, along with one equivalent of SAM (2). The radical SAM Fe-S cluster is reduced, and this electron is then transferred to reductively cleave SAM (3 and 4). The newly-produced deoxyadenosyl radical abstracts hydrogen from the glutamate γ-carbon, leading to formation of a carbon–carbon bond between two residues and a radical on the tyrosine (5). Oxidation of the tyrosyl radical leads to the cross-linked peptide product, which is later hydrolyzed and oxidized to give AHQQ, the substrate for PqqC, which converts AHQQ to PQQ in an oxygen-dependent manner.
